# Phosphorylase kinase complex

Organism: Homo sapiens
Source: CORUM
Purification: mass spectrometry studies of complexes
Reference: PMID 22964223

P62158 is obsolete. On May 10, 2017 this ID became obsolete. It can now be found as secondary accession in P0DP23, P0DP24 and P0DP25.

Subunits (4):
- PHKA1 (phosphorylase kinase regulatory subunit alpha 1): Phosphorylase b kinase regulatory subunit alpha, skeletal muscle isoform; 4 copies
- PHKB (phosphorylase kinase regulatory subunit beta): Phosphorylase b kinase regulatory subunit beta; 4 copies
- PHKG1 (phosphorylase kinase catalytic subunit gamma 1): Phosphorylase b kinase gamma catalytic chain, skeletal muscle/heart isoform; 4 copies
- CALM1 (calmodulin 1): Calmodulin-1

Synonyms: PHKA1-PHKB-PHKG1-CALM1 complex
Functions: glycogen metabolic process
